RHEA:39983: a 1,2-saturated fatty acid + 2 Fe(II)-[cytochrome b5] + O2 + 2 H(+) = a 2-hydroxy fatty acid + 2 Fe(III)-[cytochrome b5] + H2O

Left side:
- a 1,2-saturated fatty acid [2-saturated fatty acid anion]: CHEBI:83955; formula C2H2O2R, charge -1; SMILES *CC(=O)[O-]
- O2 [dioxygen]: CHEBI:15379; formula O2, charge 0; SMILES O=O
- 2 x Fe(II)-[cytochrome b5]: GENERIC:10438; reactive part Fe(2+) (CHEBI:29033)
- 2 x H(+) [hydron]: CHEBI:15378; formula H, charge 1; SMILES [H+]
Right side:
- a 2-hydroxy fatty acid [2-hydroxy fatty acid anion]: CHEBI:76176; formula C2H2O3R, charge -1; SMILES *C(O)C(=O)[O-]
- H2O [water]: CHEBI:15377; formula H2O, charge 0; SMILES O
- 2 x Fe(III)-[cytochrome b5]: GENERIC:10439; reactive part Fe(3+) (CHEBI:29034)
Reaction SMILES (left to right): *CC(=O)[O-].[Fe+2].[Fe+2].O=O.[H+].[H+]>>*C(O)C(=O)[O-].[Fe+3].[Fe+3].[H]O[H]
Status: approved, chemically balanced.
General form of 4 reaction(s):
- a 1,2-saturated fatty acid + 2 Fe(II)-[cytochrome b5] + O2 + 2 H(+) = a (R)-2-hydroxy fatty acid + 2 Fe(III)-[cytochrome b5] + H2O (RHEA:38855)
- octadecanoate + 2 Fe(II)-[cytochrome b5] + O2 + 2 H(+) = (R)-2-hydroxyoctadecanoate + 2 Fe(III)-[cytochrome b5] + H2O (RHEA:39815)
- docosanoate + 2 Fe(II)-[cytochrome b5] + O2 + 2 H(+) = 2-hydroxydocosanoate + 2 Fe(III)-[cytochrome b5] + H2O (RHEA:39819)
- eicosanoate + 2 Fe(II)-[cytochrome b5] + O2 + 2 H(+) = 2-hydroxyeicosanoate + 2 Fe(III)-[cytochrome b5] + H2O (RHEA:39823)

Literature: PMID:15863841, PMID:17901466, PMID:15658937, PMID:16998236, PMID:22517924
